PRPP biosynthesis

Organism: Saccharomyces cerevisiae S288C
Source: YeastPathways SGD 22.5

Reaction steps:
1. D-ribose 5-phosphate + ATP => H+ + 5-phospho-α-D-ribose 1-diphosphate + AMP (EC 2.7.6.1; PRPPSYN-RXN)
   enzyme: ribose-phosphate pyrophosphokinase, gene not recorded; evidence: experimental, PMID 15280369
   enzyme: phosphoribosylpyrophosphate synthetase, gene not recorded; evidence: experimental, PMID 15280369
   enzyme: ribose phosphate diphosphokinase, gene not recorded; evidence: experimental, PMID 15280369

Genes (5): PRS4, PRS2, PRS3, PRS1, PRS5

Identifier: PWY0-662
Synonyms: 5-phosphoribosyl 1-pyrophosphate biosynthesis
Pathway class: Sugar Phosphate Biosynthesis
Part of: superpathway of histidine, purine, and pyrimidine biosynthesis
Linked pathways: D-ribose 5-phosphate -> pentose phosphate pathway (non-oxidative branch)
